# [3H]LXA4
Type: synthetic organic

Targets:
FPR2 [FPR2] (agonist, full agonist; pKd 9.2-9.3; human; PMID 8006586, 1322894)
FPR2 [Fpr2] (agonist, full agonist; pKd 8.3; rat; PMID 12746227)
FPR2 [Fpr2] (agonist, full agonist; pKd 8.8; mouse; PMID 9151906)